Organism: Rhizobium rhizogenes (strain K84 / ATCC BAA-868) (Agrobacterium radiobacter)

Sub-pathway: heme O from protoheme
Step 1 of 1: Protoheme IX farnesyltransferase, gene ctaB (Arad_1229), UniProt B9JAP1, EC 2.5.1.141
  heme b + (2E,6E)-farnesyl diphosphate + H2O = Fe(II)-heme o + diphosphate [RHEA:28070]
  Location: Cell inner membrane; Multi-pass membrane protein
  Evidence for the pathway: by sequence model

Pathway: heme O biosynthesis (porphyrin-containing compound metabolism) in Rhizobium rhizogenes (strain K84 / ATCC BAA-868) (Agrobacterium radiobacter).
